Organism: Escherichia coli K-12 MG1655
EC: 4.3.1.19, 4.3.1.17
General function: Involved in catalytic activity
Specific function: Acts on both serine and threonine, and properly considered as a hydroxy amino acid deaminase

## Pathways
Glycine, serine and threonine metabolism (ec00260); Metabolic pathways (eco01100); Valine, leucine and isoleucine biosynthesis (ec00290)

## Reactions
L-Serine <=> Pyruvic acid + Ammonia (R00220; PMID 22102590)
L-Threonine => 2-Ketobutyric acid + Ammonium (PMID 21988831)
L-Threonine => 2-Ketobutyric acid + Ammonia (R00996; PMID 22102590)
L-Serine => Pyruvic acid + Ammonia (R00220; PMID 22102590)

## Metabolites
2-Aminobut-2-enoate; 2-Ketobutyric acid; Ammonia; Ammonium; Hydrogen ion; L-Serine; L-Threonine; Pyruvic acid

## Gene Ontology
Function: binding; catalytic activity; cofactor binding; pyridoxal phosphate binding
Process: cellular amino acid and derivative metabolic process; cellular amino acid metabolic process; cellular metabolic process; metabolic process

## References
PMID 9278503, PMID 3540965, PMID 3053659, PMID 16738553, PMID 6751404, PMID 2660107

Protein: Threonine dehydratase catabolic (tdcB, b3117, UniProt P0AGF6); also called Threonine deaminase